Equation: 3D-3,5/4-trihydroxycyclohexane-1,2-dione + H2O = 5-deoxy-D-glucuronate + H(+)
Participants:
- 3D-3,5/4-trihydroxycyclohexane-1,2-dione: CHEBI:28446; formula C6H8O5, charge 0; SMILES O=C1C[C@@H](O)[C@H](O)[C@@H](O)C1=O
- H2O [water]: CHEBI:15377; formula H2O, charge 0; SMILES O
- 5-deoxy-D-glucuronate: CHEBI:58852; formula C6H9O6, charge -1; SMILES O=C[C@H](O)[C@@H](O)[C@H](O)CC(=O)[O-]
- H(+) [hydron]: CHEBI:15378; formula H, charge 1; SMILES [H+]
Reaction SMILES (left to right): O=C1C[C@@H](O)[C@H](O)[C@@H](O)C1=O.[H]O[H]>>O=C[C@H](O)[C@@H](O)[C@H](O)CC(=O)[O-].[H+]
Status: approved, chemically balanced.

Enzymes curated in Swiss-Prot (25 proteins, 24 organisms):
- Bacillus subtilis (strain 168): iolD (P42415; experimental; PMID:18310071)
- Bacillus anthracis: iolD (Q81QB5; by sequence model)
- Bacillus anthracis (strain A0248): iolD (C3PAZ3; by sequence model)
- Bacillus anthracis (strain CDC 684 / NRRL 3495): iolD (C3LHY1; by sequence model)
- Bacillus cereus (strain 03BB102): iolD (C1EVJ3; by sequence model)
- Bacillus cereus (strain AH820): iolD (B7JPM3; by sequence model)
- Bacillus cereus (strain ZK / E33L): iolD2 (Q4V1F5; by sequence model); iolD1 (Q63B73; by sequence model)
- Bacillus licheniformis (strain ATCC 14580 / DSM 13 / JCM 2505 / CCUG 7422 / NBRC 12200 / NCIMB 9375 / NCTC 10341 / NRRL NRS-1264 / Gibson 46): iolD (Q65D03; by sequence model)
- Bacillus thuringiensis (strain Al Hakam): iolD (A0REB6; by sequence model)
- Bacillus thuringiensis subsp. konkukian (strain 97-27): iolD (Q6HIK2; by sequence model)
- Bacillus velezensis (strain DSM 23117 / BGSC 10A6 / LMG 26770 / FZB42) (Bacillus amyloliquefaciens subsp. plantarum): iolD (A7ZAH8; by sequence model)
- Clostridium botulinum (strain Alaska E43 / Type E3): iolD (B2V4K0; by sequence model)
- Clostridium botulinum (strain Eklund 17B / Type B): iolD (B2TJ86; by sequence model)
- Clostridium perfringens (strain 13 / Type A): iolD (Q8XP76; by sequence model)
- Clostridium perfringens (strain ATCC 13124 / DSM 756 / JCM 1290 / NCIMB 6125 / NCTC 8237 / Type A): iolD (Q0TUZ2; by sequence model)
- Clostridium tetani (strain Massachusetts / E88): iolD (Q898E8; by sequence model)
- Geobacillus kaustophilus (strain HTA426): iolD (Q5KYR0; by sequence model)
- Geobacillus thermodenitrificans (strain NG80-2): iolD (A4IPB6; by sequence model)
- Halalkalibacterium halodurans (strain ATCC BAA-125 / DSM 18197 / FERM 7344 / JCM 9153 / C-125) (Bacillus halodurans): iolD (Q9KAG9; by sequence model)
- Lacticaseibacillus casei (Lactobacillus casei): iolD (A5YBJ6; by sequence model)
- Listeria innocua serovar 6a (strain ATCC BAA-680 / CLIP 11262): iolD (Q92EQ4; by sequence model)
- Listeria monocytogenes serotype 4b (strain F2365): iolD (Q723S8; by sequence model)
- Listeria monocytogenes serovar 1/2a (strain ATCC BAA-679 / EGD-e): iolD (Q8Y9Y1; by sequence model)
- Shouchella clausii (strain KSM-K16) (Alkalihalobacillus clausii): iolD (Q5WKY8; by sequence model)

Literature: PMID:18310071

Enzyme classification: EC 3.7.1.22, 3D-(3,5/4)-trihydroxycyclohexane-1,2-dione acylhydrolase (decyclizing)
Gene Ontology function: GO:0102481 3D-(3,5/4)-trihydroxycyclohexane-1,2-dione hydrolase activity
Cross-references: MetaCyc RXN-14149; KEGG R08603
Rhea entry RHEA:25836.
